RHEA:81267: 4-hydroxy-3-methoxy-5-polyprenylbenzoate decarboxylase

Enzyme classification: EC 4.1.1.130, 4-hydroxy-3-methoxy-5-polyprenylbenzoate decarboxylase
Equation: 4-hydroxy-3-methoxy-5-(all-trans-octaprenyl)benzoate + H(+) = 2-methoxy-6-(all-trans-octaprenyl)phenol + CO2
Left side:
- 4-hydroxy-3-methoxy-5-(all-trans-octaprenyl)benzoate [3-methoxy-4-hydroxy-5-all-trans-octaprenylbenzoate]: CHEBI:84456; formula C48H71O4, charge -1; SMILES COc1cc(C(=O)[O-])cc(C/C=C(\C)CC/C=C(\C)CC/C=C(\C)CC/C=C(\C)CC/C=C(\C)CC/C=C(\C)CC/C=C(\C)CCC=C(C)C)c1O
- H(+) [hydron]: CHEBI:15378; formula H, charge 1; SMILES [H+]
Right side:
- 2-methoxy-6-(all-trans-octaprenyl)phenol: CHEBI:1235; formula C47H72O2, charge 0; SMILES COc1cccc(C/C=C(\C)CC/C=C(\C)CC/C=C(\C)CC/C=C(\C)CC/C=C(\C)CC/C=C(\C)CC/C=C(\C)CCC=C(C)C)c1O
- CO2 [carbon dioxide]: CHEBI:16526; formula CO2, charge 0; SMILES O=C=O
Reaction SMILES (left to right): COC1=C(O)C(C/C=C(\C)CC/C=C(\C)CC/C=C(\C)CC/C=C(\C)CC/C=C(\C)CC/C=C(\C)CC/C=C(\C)CCC=C(C)C)=CC(C(=O)[O-])=C1.[H+]>>COC1=CC=CC(C/C=C(\C)CC/C=C(\C)CC/C=C(\C)CC/C=C(\C)CC/C=C(\C)CC/C=C(\C)CC/C=C(\C)CCC=C(C)C)=C1O.O=C=O
Status: approved, chemically balanced.
Gene Ontology function: GO:0120539 4-hydroxy-3-methoxy-5-polyprenylbenzoate decarboxylase activity
Cross-references: MetaCyc RXN-9283
Specific form of: a 4-hydroxy-3-methoxy-5-(all-trans-polyprenyl)benzoate + H(+) = a 2-methoxy-6-(all-trans-polyprenyl)phenol + CO2 (RHEA:81179)

Literature: PMID:38425362
